Enzyme: glutamate carboxypeptidase II
EC 3.4.17.21
Class: Hydrolases > Acting on peptide bonds (peptidases) > Metallocarboxypeptidases
Also called: N-acetylated-gamma-linked-acidic dipeptidase (NAALADase); folate hydrolase; prostate-specific membrane antigen; pteroylpoly-gamma-glutamate carboxypeptidase; microsomal gamma-glutamyl carboxypeptidase; pteroylpolyglutamate hydrolase; folylpolyglutamate hydrolase; pteroylpoly-gamma-glutamate hydrolase; pteroylpolygammaglutamyl hydrolase; pteroylpolyglutamic acid hydrolase; PSM antigen; acetylaspartylglutamate dipeptidase; NAALA dipeptidase; rat NAAG peptidase; mGCP; membrane glutamate carboxypeptidase; N-acetylated-alpha-linked-amino dipeptidase; prostrate-specific membrane antigen; N-Acetylated alpha-linked acidic dipeptidase; PSMA

## Reaction
* Release of an unsubstituted, C-terminal glutamyl residue, typically from Ac-Asp-Glu or folylpoly-gamma-glutamates

## Reactions in KEGG
* N-Acetylaspartylglutamylglutamate + H2O <=> N-Acetylaspartylglutamate + L-Glutamate (R10688)
* N-Acetylaspartylglutamate + H2O <=> N-Acetyl-L-aspartate + L-Glutamate (R10687)

## Pathways
* Alanine, aspartate and glutamate metabolism (map00250)
* Metabolic pathways (map01100)

## Comment
* A metallo-carboxypeptidase that is predominantly expressed as a membrane-bound enzyme of 94-100 kDa , but also exists in a soluble form. Hydrolyses alpha-peptide bonds in Ac-Asp-Glu, Asp-Glu, and Glu-Glu, but also gamma-glutamyl bonds in gamma-Glu-Glu, and folylpoly-gamma-glutamates. With folylpoly-gamma-glutamates, shows processive carboxypeptidase activity to produce pteroylmonoglutamate [4]. Does not hydrolyse Ac-beta-Asp-Glu. Known inhibitors: quisqualic acid, Ac-beta-Asp-Glu, and 2-phosphonomethyl-pentanedioate. In peptidase family M28 of Vibrio leucyl aminopeptidase. The release of C-terminal glutamate from folylpoly-gamma-glutamates is also catalysed by EC 3.4.17.11 (glutamate carboxypeptidase) and EC 3.4.19.9 (folate gamma-glutamyl hydrolase).

## Orthologs
* glutamate carboxypeptidase II (folate hydrolase 1) (FOLH1, GCPII, K14592): human FOLH1
* N-acetylated-alpha-linked acidic dipeptidase (NAALAD, K01301): human NAALAD2, NAALADL1, NAALADL2; budding yeast VPS70; Arabidopsis AMP1, AT4G07670, AT5G19740

## History
* EC 3.4.17.21 created 1997, modified 2000 (EC 3.4.13.8 created 1972 and EC 3.4.19.8 created 1992, incorporated 2000)

## References
* Heston WD. Characterization and glutamyl preferring carboxypeptidase function of prostate specific membrane antigen: a novel folate hydrolase. Urology 49:104-12 (1997) PMID:9123729
* Rawlings ND and Barrett AJ. Structure of membrane glutamate carboxypeptidase. Biochim Biophys Acta 1339:247-52 (1997) PMID:9187245
* Halsted CH et al. Folylpoly-gamma-glutamate carboxypeptidase from pig jejunum. Molecular characterization and relation to glutamate carboxypeptidase II. J Biol Chem 273:20417-24 (1998) PMID:9685395
* Luthi-Carter R et al. Isolation and expression of a rat brain cDNA encoding glutamate carboxypeptidase II. Proc Natl Acad Sci U S A 95:3215-20 (1998) PMID:9501243
